Type I IFN signaling pathway and inhibition by influenza A viruses (Figure adapted from [])
Evasion of Influenza A Viruses from Innate and Adaptive Immune Responses. Carolien E. van de Sandt, et al. Viruses. 2012 Sep;4(9):1438-1476. PMC3499814, F3

The type I IFN signaling pathway and inhibition by influenza A viruses (Figure adapted from []). IFN-β produced by influenza virus-infected cells binds IFN receptors causing the phosphorylation of Tyk2 and Jak1. This is followed by binding and phosphorylation of STAT1 and STAT2 which subsequently form a complex with IRF9. This ISGF-3 complex acts as a transcription factor for >300 genes, several of which display an antiviral effect (see text). The expressed protein PKR is activated upon recognition of viral dsRNA, leading to inhibition of protein synthesis, including viral proteins. PKR is inhibited by the cellular protein P58IPK, however P58IPK activity is downregulated by binding cellular hsp40. The IRF7 protein is phosphorylated in the presence of influenza A virus, leading to activation of a positive feedback loop, causing the transcription of IFN-α and IFN-β. Indicated in red are mechanisms of the influenza A virus to interfere with this pathway, these interfering mechanisms are explained more extensively in the text.

Candidate Homo sapiens genes, from OCR of the figure and alias matching: JAK1, STAT1, ISG15, IRF9, IRF7
